Vincristine
organism not stated, Comparative Toxicogenomics Database, MeSH D014750

Interactions in context:
- ABCB1 results in decreased susceptibility to Vincristine (PMID 18310528)
- DNAJC15 protein results in increased susceptibility to Vincristine (PMID 23530063)
- MCL1 protein results in decreased susceptibility to Vincristine (PMID 22178383)

Effects on cell and tissue processes:
- Vincristine affects cell division (PMID 23649840)
- Vincristine results in decreased microtubule cytoskeleton organization (PMID 22044164)
- Vincristine affects mitotic spindle organization (PMID 23649840)
